alg2 (ZFIN:ZDB-GENE-060502-2)
GO-CAM causal activity model. Organism: Danio rerio.

Annotated activities:
- alg2 has GDP-Man:Man(1)GlcNAc(2)-PP-Dol alpha-1,3-mannosyltransferase activity [GO_REF:0000024]
- alg2 has GDP-Man:Man(2)GlcNAc(2)-PP-Dol alpha-1,6-mannosyltransferase activity [GO_REF:0000024]